Reactions of a pathway with the enzymes measured for them
1. Ciliary neurotrophic factor receptor alpha + JAK-1 <-> Receptor JAK complex
   enzyme (EC ): Mus musculus Cntfr (O88507), Jak1 (P52332)
2. Receptor JAK complex + Interferon alpha-1 <-> IFNRJ
   enzyme (EC ): Mus musculus Cntfr (O88507), Ifna1 (P01572), Jak1 (P52332)
3. 2 IFNRJ <-> IFNRJ2
   enzyme (EC ): Mus musculus Cntfr (O88507), Ifna1 (P01572), Jak1 (P52332)
4. IFNRJ2 <-> IFNRJ2_activated
   non-specific protein-tyrosine kinase (EC 2.7.10.2): Mus musculus Cntfr (O88507), Ifna1 (P01572), Jak1 (P52332)
5. STAT1 + IFNRJ2_activated <-> ((IFNRJ2_activated)(STAT1))
   enzyme (EC ): Mus musculus Cntfr (O88507), Ifna1 (P01572), Stat1 (P42225), Jak1 (P52332)
6. STAT1_activated + IFNRJ2_activated <-> IFNRJ2_activatedSTAT1_activated
   enzyme (EC ): Mus musculus Cntfr (O88507), Ifna1 (P01572), Stat1 (P42225), Jak1 (P52332)
7. SHP2 + IFNRJ2_activated <-> ((IFNRJ2_activated)(SHP2))
   enzyme (EC ): Mus musculus Cntfr (O88507), Ifna1 (P01572), Ptpn11 (P35235), Jak1 (P52332)
8. SOCS1 + IFNRJ2_activated <-> ((IFNRJ2_activated)(SOCS1))
   enzyme (EC ): Mus musculus Socs1 (O35716), Cntfr (O88507), Ifna1 (P01572), Jak1 (P52332)
9. ((IFNRJ2_activated)(STAT1)) <-> STAT1_activated + IFNRJ2_activated
   non-specific protein-tyrosine kinase (EC 2.7.10.2): Mus musculus Cntfr (O88507), Ifna1 (P01572), Stat1 (P42225), Jak1 (P52332)
10. ((IFNRJ2_activated)(SHP2)) <-> IFNRJ2 + SHP2
   protein-tyrosine-phosphatase (EC 3.1.3.48): Mus musculus Cntfr (O88507), Ifna1 (P01572), Ptpn11 (P35235), Jak1 (P52332)
11. STAT1 + ((IFNRJ2_activated)(SOCS1)) <-> ((IFNRJ2_activated)(SOCS1)(STAT1))
   enzyme (EC ): Mus musculus Socs1 (O35716), Cntfr (O88507), Ifna1 (P01572), Stat1 (P42225), Jak1 (P52332)
12. 2 STAT1_activated <-> ((STAT1_activated)(STAT1_activated))
   enzyme (EC ): Mus musculus Stat1 (P42225)
13. STAT1_activated + Phosphatase <-> ((STAT1_activated)(PP))
   enzyme (EC ): Mus musculus Stat1 (P42225)
14. STAT1 + STAT1_activated <-> ((STAT1)(STAT1_activated))
   enzyme (EC ): Mus musculus Stat1 (P42225)
15. SHP2 + ((IFNRJ2_activated)(SOCS1)(STAT1)) <-> ((IFNRJ2_activated)(SHP2)(SOCS1)(STAT1))
   enzyme (EC ): Mus musculus Socs1 (O35716), Cntfr (O88507), Ifna1 (P01572), Ptpn11 (P35235), Stat1 (P42225), Jak1 (P52332)
16. ((STAT1_activated)(STAT1_activated)) + Phosphatase <-> ((STAT1_activated)(STAT1_activated)(PP))
   enzyme (EC ): Mus musculus Stat1 (P42225)
17. ((STAT1_activated)(STAT1_activated)) <-> ((STAT1_activated)(STAT1_activated))
   enzyme (EC ): Mus musculus Stat1 (P42225)
18. ((STAT1_activated)(PP)) <-> STAT1 + Phosphatase
   enzyme (EC ): Mus musculus Stat1 (P42225)
19. ((IFNRJ2_activated)(SHP2)(SOCS1)(STAT1)) <-> STAT1 + SHP2 + SOCS1 + IFNRJ2_activated
   enzyme (EC ): Mus musculus Socs1 (O35716), Cntfr (O88507), Ifna1 (P01572), Ptpn11 (P35235), Stat1 (P42225), Jak1 (P52332)
20. ((IFNRJ2_activated)(SHP2)(SOCS1)(STAT1)) <-> SOCS1 + ((IFNRJ2_activated)(SHP2)(STAT1))
   enzyme (EC ): Mus musculus Socs1 (O35716), Cntfr (O88507), Ifna1 (P01572), Ptpn11 (P35235), Stat1 (P42225), Jak1 (P52332)
21. ((STAT1_activated)(STAT1_activated)(PP)) <-> ((STAT1)(STAT1_activated)) + Phosphatase
   enzyme (EC ): Mus musculus Stat1 (P42225)
22. STAT1 <-> STAT1
   enzyme (EC ): Mus musculus Stat1 (P42225)
23. pool <-> ((STAT1_activated)(STAT1_activated)) + mRNA
   enzyme (EC ): Mus musculus Stat1 (P42225)
24. mRNA <-> mRNA
   enzyme (EC ): Mus musculus
25. pool <-> SOCS1
   enzyme (EC ): Mus musculus Socs1 (O35716)
26. mRNA <-> pool
   enzyme (EC ): Mus musculus

Pathway: JAK-STAT signaling pathway (SABIO-RK).